estradiol-bovine serum albumin
Ovis aries, Comparative Toxicogenomics Database, MeSH C043090

Estradiol-bovine serum albumin results in decreased secretion of protein:
- LHB (PMID 17629525)
